Pathway figure: Virus-activated intracellular signaling pathways
Paper: Interferons in Viral Infections. Pracheta Sengupta, et al. Viruses. 2024 Mar;16(3). PMC10974426, F1
Possible Homo sapiens genes, matched automatically to the figure's text: IRF3, CGAS, IFNAR1, IFNAR2, JAK1, TYK2, STAT1, IRF9, IRF1

Caption: Virus-activated intracellular signaling pathways. The recognition of viral nucleic acids by cellular sensors, also known as PRRs, includes endosomal TLRs and RLRs triggering downstream signaling cascades to activate transcription factors such as IRF3 and NF-κB. These transcription factors mediate the induction of type-I IFN. Type-I IFN includes IFNα/β, which bind to IFN receptors (IFNARs) to activate the JAK/STAT signaling pathway. In this signaling pathway, the canonical signal transducers and activators of transcription (STAT)-1 and 2 dimerize with IRF9 and form a signaling complex. This binds to IFN-stimulated response elements (ISREs) to induce ISGs that elicit an antiviral state in the cell. Recently, two non-transcriptional functions of IRF3, namely RIPA and RIKA, have been uncovered. RIPA (RIG-I-like receptor-induced IRF3-mediated pathway of apoptosis) involves linear polyubiquitination of IRF3 upon viral infection, resulting in the activation of downstream caspases that apoptotically kill virus-infected cells. On the other hand, RIKA (repression of IRF3-mediated NF-κB activity) is involved in the downregulation of viral inflammation
